Pathway: polypeptide chain elongation
Organism: Trichormus variabilis (strain ATCC 29413 / PCC 7937) (Anabaena variabilis)

Class: Protein biosynthesis

Member: Elongation factor P, gene efp (Ava_2315), UniProt Q3MAQ3
  Location: Cytoplasm
  Function: Involved in peptide bond synthesis. Stimulates efficient translation and peptide-bond synthesis on native or reconstituted 70S ribosomes in vitro. Probably functions indirectly by altering the affinity of the ribosome for aminoacyl-tRNA, thus increasing their reactivity as acceptors for peptidyl transferase.
  Evidence for the pathway: by sequence model
